A glycan

[Properties]
  Mass: 1201.1 (Asn)
  Composition: (GlcNAc)2 (LFuc)1 (Man)4 (Asn)1

Name of this glycan: (GlcNAc)2 (LFuc)1 (Man)4 (Asn)1
KEGG glycan G12154

[Cross-references]
  CCSD
  GlyTouCan: G32156ZV
  JCGGDB: JCGG-STR025511
